Protein: RAF1 (Raf-1 proto-oncogene, serine/threonine kinase)
Species: Homo sapiens
Database: PhosphoSitePlus regulatory sites
Protein type: EC 2.7.11.1; KINASE; Kinase, protein; Oncoprotein; Protein kinase, Ser/Thr (non-receptor); Protein kinase, TKL
UniProt: P04049

Modified sites with a known effect (26):
- S29 phosphorylation: FDGSSCIsPTIVQQF | function: molecular association, regulation; intracellular localization; enzymatic activity, inhibited | protein binding: HRas (disrupted) | PMID 15664191
- S43 phosphorylation: FGYQRRAsDDGKLTD | function: molecular association, regulation; intracellular localization; enzymatic activity, inhibited | protein binding: 14-3-3 beta (induced); HRas (disrupted) | PMID 12801936; 15664191; 7935389
- R100 methylation: PECCAVFrLLHEHKG | function: molecular association, regulation | process: carcinogenesis, inhibited; cell motility, inhibited; signaling pathway regulation | protein binding: ERas (disrupted) | note: MEK/ERK signaling | PMID 30332648
- S233 phosphorylation: VSSQHRYsTPHAFTF | function: molecular association, regulation | protein binding: 14-3-3 beta (induced); HRas (disrupted) | PMID 12801936
- S259 phosphorylation: SQRQRSTsTPNVHMV | function: protein stabilization; molecular association, regulation; intracellular localization; enzymatic activity, inhibited; phosphorylation | process: cell differentiation, inhibited; cell cycle regulation; carcinogenesis, induced; apoptosis, altered; carcinogenesis, inhibited; cell motility, induced; transcription, induced; signaling pathway regulation; cell differentiation, induced; cell growth, induced; apoptosis, inhibited; cell growth, altered | protein binding: 14-3-3 beta (induced); 14-3-3 theta (induced); 14-3-3 zeta (induced); MST2 (induced); HRas (disrupted); PPP2CB (disrupted) | PMID 10801873; 11756411; 11971957; 12609989; 12801936; 12865432; 16093354; 20212043; 20234004; 20679480; 20868520; 24929361; 32256976; 34473994; 35564180; 35697074; 35810308; 35884549; 36564468; 38325743; 8321321; 8637718
- T269 phosphorylation: NVHMVSTtLPVDSRM | function: enzymatic activity, induced | PMID 11134016; 7477354; 9094715
- S287 phosphorylation: AIRSHSEsASPSALS | function: activity, induced | process: cell cycle regulation | PMID 9933647
- S289 phosphorylation: RSHSESAsPSALSSS | function: activity, induced; molecular association, regulation; intracellular localization; enzymatic activity, inhibited; enzymatic activity, induced | process: cell cycle regulation; cell differentiation, induced | protein binding: HRas (disrupted) | PMID 15664191; 16407412; 32256976; 9933647
- S291 phosphorylation: HSESASPsALSSSPN | function: activity, induced | process: cell cycle regulation | PMID 9933647
- S296 phosphorylation: SPSALSSsPNNLSPT | function: molecular association, regulation; intracellular localization; enzymatic activity, inhibited; enzymatic activity, induced | process: cell differentiation, induced | protein binding: HRas (disrupted) | PMID 15642359; 15664191; 16407412; 32256976
- S301 phosphorylation: SSSPNNLsPTGWSQP | function: molecular association, regulation; intracellular localization; enzymatic activity, inhibited; enzymatic activity, induced | process: cell differentiation, induced | protein binding: HRas (disrupted) | PMID 15642359; 15664191; 16407412; 32256976
- S338 phosphorylation: RPRGQRDsSYYWEIE | function: activity, induced; molecular association, regulation; intracellular localization; protein conformation; phosphorylation; enzymatic activity, induced | process: cell cycle regulation; carcinogenesis, induced; cell growth, inhibited; cell motility, induced; cell growth, induced; apoptosis, inhibited; signaling pathway regulation | protein binding: Bcl-2 (induced); RAF1 (disrupted); PLK1 (induced); MEK1 (induced); 14-3-3 beta (disrupted) | PMID 10712905; 10998357; 11274179; 11447113; 12077328; 12244094; 12446733; 12551923; 12719581; 12865432; 15470067; 15849194; 16129686; 16585161; 18775988; 19175691; 19282665; 19595761; 22081024; 22169110; 24486585; 31213532; 35417664; 35697074; 38438882; 9234708; 9823899
- S339 phosphorylation: PRGQRDSsYYWEIEA | function: molecular association, regulation; intracellular localization; enzymatic activity, induced | protein binding: Bcl-2 (induced); MEK1 (induced) | PMID 10998357; 11274179; 12244094; 15849194; 9234708
- Y340 phosphorylation: RGQRDSSyYWEIEAS | function: molecular association, regulation; enzymatic activity, inhibited; phosphorylation; enzymatic activity, induced | protein binding: RAF1 (disrupted) | PMID 10998357; 11259591; 11274179; 12551923; 17998336; 18775988; 19595761; 36963492; 7692235; 9689060
- Y341 phosphorylation: GQRDSSYyWEIEASE | function: enzymatic activity, inhibited; intracellular localization; protein conformation; phosphorylation; enzymatic activity, induced | process: carcinogenesis, induced; cell motility, induced; cell growth, induced; signaling pathway regulation | note: dimerization, ERK activation | PMID 10998357; 11259591; 11274179; 11447113; 12446733; 12551923; 12865432; 17998336; 18775988; 19175691; 19595761; 27014871; 28694330; 36963492; 7692235
- S359 phosphorylation: STRIGSGsFGTVYKG | domain PK_Tyr_Ser-Thr | function: enzymatic activity, inhibited | PMID 23680146
- S471 phosphorylation: IIHRDMKsNNIFLHE | domain PK_Tyr_Ser-Thr | function: molecular association, regulation; enzymatic activity, induced | protein binding: MEK1 (induced) | PMID 16093354; 18775988
- T481 phosphorylation: IFLHEGLtVKIGDFG | domain PK_Tyr_Ser-Thr | function: enzymatic activity, induced | note: mutation of T481 is less profound of an effect.  B-Raf S579 shows similar effects to Raf1 S471.; Mutation of Raf1 S471 abolishes kinase activity and EGF-induced activity | PMID 16093354
- T491 phosphorylation: IGDFGLAtVKSRWSG | domain PK_Tyr_Ser-Thr | function: enzymatic activity, induced | PMID 11447113; 12551923; 12865432
- S494 phosphorylation: FGLATVKsRWSGSQQ | domain PK_Tyr_Ser-Thr | function: enzymatic activity, induced | PMID 11447113; 12551923; 12865432
- S497 phosphorylation: ATVKSRWsGSQQVEQ | domain PK_Tyr_Ser-Thr | function: enzymatic activity, induced | PMID 10998357; 8288587
- S499 phosphorylation: VKSRWSGsQQVEQPT | domain PK_Tyr_Ser-Thr | function: phosphorylation; enzymatic activity, induced | note: may be required for S259 autophosphorylation | PMID 10998357; 8321321
- S619 phosphorylation: SLPKINRsASEPSLH | function: enzymatic activity, induced | PMID 8288587
- S621 phosphorylation: PKINRSAsEPSLHRA | function: molecular association, regulation; enzymatic activity, inhibited; protein conformation; phosphorylation; enzymatic activity, induced | process: cell growth, altered | protein binding: 14-3-3 beta (induced); 14-3-3 zeta (induced) | PMID 10801873; 10998357; 18775988; 19595761; 19933846; 8816453
- S624 phosphorylation: NRSASEPsLHRAAHT | function: molecular association, regulation; phosphorylation | protein binding: BRAF (disrupted); 14-3-3 beta (disrupted) | note: inhibits phosphorylation of itself at S338 and also MEK phosphorylation | PMID 37625591
- S642 phosphorylation: NACTLTTsPRLPVF_ | function: molecular association, regulation; intracellular localization; enzymatic activity, inhibited | protein binding: HRas (disrupted) | PMID 15664191
